Organism: Serratia proteamaculans (strain 568)

Sub-pathway: L-serine from 3-phospho-D-glycerate
Step 2 of 3: Phosphoserine aminotransferase, gene serC (Spro_1706), UniProt A8GCH0, EC 2.6.1.52
  O-phospho-L-serine + 2-oxoglutarate = 3-phosphooxypyruvate + L-glutamate [RHEA:14329]
  4-(phosphooxy)-L-threonine + 2-oxoglutarate = (R)-3-hydroxy-2-oxo-4-phosphooxybutanoate + L-glutamate [RHEA:16573]
  Cofactors: pyridoxal 5'-phosphate
  Location: Cytoplasm
  Evidence for the pathway: by sequence model

Pathway: L-serine biosynthesis (amino-acid biosynthesis) in Serratia proteamaculans (strain 568).
